O-Carbamoyl-deacetylcephalosporin C (cpd03975) in ModelSEED biochemistry

formula C15H19N4O8S, charge -1, mass 415.0; SMILES NC(=O)OCC1=C(C(=O)[O-])N2C(=O)[C@@H](NC(=O)CCC[C@@H]([NH3+])C(=O)[O-])[C@H]2SC1; InChIKey LSRDVUINCBDNAZ-JWKOBGCHSA-M

KEGG C06568; MetaCyc CPD-9124

Formed in:
- Carbamoylphosphate + Deacetylcephalosporin C => Phosphate + O-Carbamoyl-deacetylcephalosporin C (rxn03545, EC 2.1.3.7)
Consumed in:
- O2 + 2-Oxoglutarate + O-Carbamoyl-deacetylcephalosporin C => CO2 + Succinate + 7a-Hydroxy-o-carbamoyl-deacetylcephalosporin C (rxn03614)
- H2O + O-Carbamoyl-deacetylcephalosporin C <=> 2 H+ + 7a-Hydroxy-o-carbamoyl-deacetylcephalosporin C (rxn25167)
- H2O + O-Carbamoyl-deacetylcephalosporin C + Acceptor <=> 7a-Hydroxy-o-carbamoyl-deacetylcephalosporin C + Donor-H2 (rxn47490)